L-asparagine biosynthesis in Escherichia coli (strain UTI89 / UPEC)

Class: Amino-acid biosynthesis

Sub-pathway: L-asparagine from L-aspartate (ammonia route)
Step 1 of 1: Aspartate--ammonia ligase, gene asnA (UTI89_C4299), UniProt Q1R4I8, EC 6.3.1.1
  L-aspartate + NH4(+) + ATP = L-asparagine + AMP + diphosphate + H(+) [RHEA:11372]
  Location: Cytoplasm
  Evidence for the pathway: by sequence model
